NtrC regulon
Colwellia psychrerythraea 34H, RegPrecise 3

Biological process: Nitrogen assimilation
Effector: Phosphorylated NtrB, signal histidine kinase
Regulator family: Fis
Regulator locus tag: CPS_0397
Regulog: NtrC - Alteromonadales
Regulator type: Transcription factor
Regulation mode: activator (repressor)
Size: 5 genes in 3 operons
Method: comparative genomics reconstruction; positions are relative to the first gene's start codon

Regulated operons:
- glnK-amtB. Site: TGCACGCTCTTGGTGCG at -139 (score 4.4). Genes: glnK (CPS_0641): Nitrogen regulatory protein P-II; amtB (CPS_0642): Ammonium transporter.
- ntrB-ntrC. Site: CGCACCAAAACGGTGCA at -42 (score 5.5). Genes: ntrB (CPS_0398): Nitrogen regulation protein NR(II) (EC 2.7.3.-); ntrC (CPS_0397): Nitrogen regulation protein NR(I), Fis family.
- glnA. Site: AGCACCACTAAGGTGCA at -203 (score 5.1). Genes: glnA (CPS_0400): Glutamine synthetase type I (EC 6.3.1.2).
